Flavonoid biosynthesis in Sorghum bicolor (Sorghum) (Sorghum vulgare)

Class: Secondary metabolite biosynthesis

Member: Chalcone synthase 1, gene CHS1, UniProt Q9XGX2, EC 2.3.1.74
  (E)-4-coumaroyl-CoA + 3 malonyl-CoA + 3 H(+) = 2',4,4',6'-tetrahydroxychalcone + 3 CO2 + 4 CoA [RHEA:11128]
  Function: The primary product of this enzyme is 4,2',4',6'-tetrahydroxychalcone (also termed naringenin-chalcone or chalcone) which can under specific conditions spontaneously isomerize into naringenin.
Member: Chalcone synthase 2, gene CHS2, UniProt Q9SBL7, EC 2.3.1.74
  (E)-4-coumaroyl-CoA + 3 malonyl-CoA + 3 H(+) = 2',4,4',6'-tetrahydroxychalcone + 3 CO2 + 4 CoA [RHEA:11128]
Member: Chalcone synthase 3, gene CHS3, UniProt Q9SBL6, EC 2.3.1.74
  (E)-4-coumaroyl-CoA + 3 malonyl-CoA + 3 H(+) = 2',4,4',6'-tetrahydroxychalcone + 3 CO2 + 4 CoA [RHEA:11128]
Member: Chalcone synthase 4, gene CHS4, UniProt Q9SBL5, EC 2.3.1.74
  (E)-4-coumaroyl-CoA + 3 malonyl-CoA + 3 H(+) = 2',4,4',6'-tetrahydroxychalcone + 3 CO2 + 4 CoA [RHEA:11128]
Member: Chalcone synthase 5, gene CHS5, UniProt Q9SBL4, EC 2.3.1.74
  (E)-4-coumaroyl-CoA + 3 malonyl-CoA + 3 H(+) = 2',4,4',6'-tetrahydroxychalcone + 3 CO2 + 4 CoA [RHEA:11128]
  Function: The primary product of this enzyme is 4,2',4',6'-tetrahydroxychalcone (also termed naringenin-chalcone or chalcone) which can under specific conditions spontaneously isomerize into naringenin.
Member: Chalcone synthase 6, gene CHS6, UniProt Q9SBL3, EC 2.3.1.74
  (E)-4-coumaroyl-CoA + 3 malonyl-CoA + 3 H(+) = 2',4,4',6'-tetrahydroxychalcone + 3 CO2 + 4 CoA [RHEA:11128]
Member: Chalcone synthase 7, gene CHS7, UniProt Q9XGX1, EC 2.3.1.74
  (E)-4-coumaroyl-CoA + 3 malonyl-CoA + 3 H(+) = 2',4,4',6'-tetrahydroxychalcone + 3 CO2 + 4 CoA [RHEA:11128]
